Heme O biosynthesis in Marinomonas sp. (strain MWYL1)

Class: Porphyrin-containing compound metabolism

Sub-pathway: heme O from protoheme
Step 1 of 1: Protoheme IX farnesyltransferase, gene cyoE (Mmwyl1_0093), UniProt A6VRF6, EC 2.5.1.141
  heme b + (2E,6E)-farnesyl diphosphate + H2O = Fe(II)-heme o + diphosphate [RHEA:28070]
  Location: Cell inner membrane; Multi-pass membrane protein
  Function: Converts heme B (protoheme IX) to heme O by substitution of the vinyl group on carbon 2 of heme B porphyrin ring with a hydroxyethyl farnesyl side group.
  Evidence for the pathway: by sequence model
